MNXR143072: Starch, structure 1 (1,6-{7[1,4-Glc], 4[1,4-Glc]}) exchange

Reaction: Starch, structure 1 (1,6-{7[1,4-Glc], 4[1,4-Glc]}) [side 1] = Starch, structure 1 (1,6-{7[1,4-Glc], 4[1,4-Glc]}) [side 2]
Mass and charge balanced. Transport between compartments.

The same reaction in each source database:
- BiGG EX_strch1_e (Starch, structure 1 (1,6-{7[1,4-Glc], 4[1,4-Glc]}) exchange): Starch, structure 1 (1,6-{7[1,4-Glc], 4[1,4-Glc]}) [model boundary] = Starch, structure 1 (1,6-{7[1,4-Glc], 4[1,4-Glc]}) [extracellular]
- VMH STRCH1tex: starch, structure 1 (1,6-{7[1,4-Glc], 4[1,4-Glc]}) [extracellular] => starch, structure 1 (1,6-{7[1,4-Glc], 4[1,4-Glc]}) [periplasm]
